NIP100 (SGD:S000006095)
Organism: Saccharomyces cerevisiae S288C
Type: Gene Ontology causal activity model

Annotated activities:
- NIP100 has microtubule binding [sequence similarity: PMID 9658168]
- NIP100 acts in establishment of mitotic spindle orientation [mutant phenotype: PMID 9658168]
Other statements:
- NIP100 (part of dynactin complex) [direct assay: PMID 9658168]